Pathway: propanoate degradation
Organism: Thermus thermophilus (strain ATCC 27634 / DSM 579 / HB8)

Class: Organic acid metabolism

Member: Aconitate hydratase A, gene acoA (TTHA0726), UniProt Q5SMF6, EC 4.2.1.3, 4.2.1.99
  citrate = D-threo-isocitrate [RHEA:10336]
  (2S,3R)-3-hydroxybutane-1,2,3-tricarboxylate = 2-methyl-cis-aconitate + H2O [RHEA:17941]
  Cofactors: [4Fe-4S] cluster
  Evidence for the pathway: curator inference (PMID:23106124)
